Relations of Homo sapiens COMT in HumanCyc, through Pathway Commons
The pairs below are inferred automatically from reactions and complexes. Any citations are for those, not for the pair itself.

COMT catalyses a step that follows the step catalysed by DBH [PMID 567644, 14416204, 17880176]; DDC [PMID 1540578, 2590185, 4091266, 6693904, 7057187, 7082642 and 6 more]; MAT1A [PMID 1847521, 6693904, 7057187, 7082642, 7703232, 8968737 and 10 more]; MAT2A [PMID 1847521, 6693904, 7057187, 7082642, 7703232, 8968737 and 10 more]; MAT2B [PMID 1847521, 6693904, 7057187, 7082642, 7703232, 8968737 and 10 more]; SLC6A2 [PMID 1847521, 12719981, 17880176]; SLC6A3 [PMID 1847521, 6693904, 7057187, 7082642, 7703232, 10581325 and 17 more]; TH [PMID 6127111, 12210722]; TYR.
COMT catalyses a step that precedes the step catalysed by AHCY [PMID 1847521, 2596825, 6693904, 7057187, 7082642, 7703232 and 10 more]; AHCYL1 [PMID 6693904, 7082642, 7703232, 17880176]; AHCYL2 [PMID 6693904, 7082642, 7703232, 17880176].
COMT controls consumption of a catechol.
COMT controls production of guaiacols.